Artesunate (USAN)
KEGG drug D02482
Also called: Artesunic acid; Arsumax (TN)

Properties:
- Formula: C19H28O8
- Exact mass: 384.1784
- Mol weight: 384.42

Efficacy:
- Antimalarial

Diseases:
- Malaria

Targets:
- Plasmodium falciparum ATP2C

Classification:
- Anatomical Therapeutic Chemical (ATC) classification > P ANTIPARASITIC PRODUCTS, INSECTICIDES AND REPELLENTS > P01 ANTIPROTOZOALS > P01B ANTIMALARIALS > P01BE Artemisinin and derivatives, plain > P01BE03 Artesunate
- Antimicrobials > Antiparasitics > Antmalarials > Artemisinin and derivatives
- New drug approvals in the USA [br08319.html] > New molecular entities and new therapeutic biological products
- New drug approvals in the USA, Europe and Japan [br08328.html] > Approval dates by FDA, EMA and PMDA

Comment:
- Mixture of Pyramax (TN)
- Artemisinin derivative
- ATC code: P01BE03

Cross-references:
- CAS: 88495-63-0
- PubChem: 17396661
- ChEBI: 63918
- PDB-CCD: D95[PDBj]
- LigandBox: D02482
- NIKKAJI: J258.545F
